Organism: Listeria innocua serovar 6a (strain ATCC BAA-680 / CLIP 11262)

Sub-pathway: D-glyceraldehyde 3-phosphate and glycerone phosphate from D-tagatose 6-phosphate
Step 2 of 2: Tagatose 1,6-diphosphate aldolase, gene lacD (lin0543), UniProt Q92EB7, EC 4.1.2.40
  D-tagatofuranose 1,6-bisphosphate = D-glyceraldehyde 3-phosphate + dihydroxyacetone phosphate [RHEA:22948]
  Evidence for the pathway: by sequence model

Pathway: D-tagatose 6-phosphate degradation (carbohydrate metabolism) in Listeria innocua serovar 6a (strain ATCC BAA-680 / CLIP 11262).
